iCHOv1_DG44: Biomass and maintenance functions
Organism: Cricetulus griseus
3 reactions.
The model file names no subsystems; reactions are grouped by the subsystem or pathway that their identifiers have in BiGG, VMH, KEGG or MetaCyc, so a group may be only a fragment of its pathway.

reaction | equation | compartment | EC | gene rule | PMID
Biomass function | 0.449091 L-Alanine + 0.246927 L-Arginine + 0.208892 L-Asparagine + 0.257573 L-Aspartate + 29.9348 ATP + 0.0869709 Chsterol c + 0.00663211 Cardiolipin + 0.0973551 CTP + 0.0830836 L-Cysteine + 0.0357782 DATP + 0.0251727 DCTP + 0.0251727 DGTP + 0.0357782 DTTP + 0.353207 L-Glutamine + 0.303246 L-Glutamate + 0.47669 Glycine + 0.0256859 Glycogen, structure 2 (glycogenin-1,6-{7[1,4-Glc], 4[1,4-Glc]}) + 0.102935 GTP + 24.7485 H2O + 0.0962165 L-Histidine + 0.220172 L-Isoleucine + 0.427292 L-Leucine + 0.387642 L-Lysine + 0.105583 L-Methionine + 0.00171944 Phosphatidate(2-) + 0.0181769 1-phosphatidyl-1D-myo-inositol(1-) + 0.130186 Phosphatidylcholine + 0.0498637 Phosphatidylethanolamine + 0.0014738 Phosphatidylglycerol(1-) + 0.186721 L-Phenylalanine + 0.22206 L-Proline + 0.0164575 Phosphatidylserine + 0.323 L-Serine + 0.0213701 Sphingomyelin betaine + 0.0108368 Triglyceride + 0.255371 L-Threonine + 0.025173 L-Tryptophan + 0.131253 L-Tyrosine + 0.085376 UTP + 0.322626 L-Valine + 0.0559823 Cholesterol ester → 29.8303 ADP + 29.8303 H+ + 29.8303 Phosphate + 0.512103 Diphosphate | cytosol | - | - | -
Biomass for a producing cell line | 0.567734 L-Alanine + 0.312162 L-Arginine + 0.264078 L-Asparagine + 0.32562 L-Aspartate + 29.872 ATP + 0.0347696 Chsterol c + 0.00265142 Cardiolipin + 0.0388163 CTP + 0.105033 L-Cysteine + 0.00133634 DATP + 0.00940217 DCTP + 0.00940217 DGTP + 0.0133634 DTTP + 0.446519 L-Glutamine + 0.383359 L-Glutamate + 0.602624 Glycine + 0.0256859 Glycogen, structure 2 (glycogenin-1,6-{7[1,4-Glc], 4[1,4-Glc]}) + 0.0410411 GTP + 23.406 H2O + 0.121635 L-Histidine + 0.278338 L-Isoleucine + 0.540177 L-Leucine + 0.490052 L-Lysine + 0.133476 L-Methionine + 0.000687405 Phosphatidate(2-) + 0.00726685 1-phosphatidyl-1D-myo-inositol(1-) + 0.0520464 Phosphatidylcholine + 0.0199347 Phosphatidylethanolamine + 0.000589204 Phosphatidylglycerol(1-) + 0.236049 L-Phenylalanine + 0.280725 L-Proline + 0.00657945 Phosphatidylserine + 0.408331 L-Serine + 0.00854346 Sphingomyelin betaine + 0.00433238 Triglyceride + 0.322836 L-Threonine + 0.0318233 L-Tryptophan + 0.165929 L-Tyrosine + 0.0340401 UTP + 0.407859 L-Valine + 0.0223809 Cholesterol ester → 29.8303 ADP + 29.8303 H+ + 29.8303 Phosphate + 0.201108 Diphosphate | cytosol | - | - | -
ATP maintenance requirement | ATP + H2O → ADP + H+ + Phosphate | cytosol | 3.6.1.5, 3.6.3.34, 3.6.3.20, 3.6.3.53, 3.6.3.8, 3.6.3.32, 3.6.4.12, 3.6.3.48, 3.6.3.40, 3.6.3.9, 3.6.3.23, 3.6.3.22, 3.6.3.54, 3.6.3.1, 3.6.1.8, 3.6.3.29, 3.6.3.17, 3.6.3.50, 3.6.3.39, 3.6.3.19, 3.6.3.4, 3.6.3.35, 3.6.3.16, 3.6.4.4, 3.6.3.37, 3.6.4.8, 3.6.3.31, 3.6.3.6, 3.6.4.5, 3.6.3.52, 3.6.3.2, 3.6.3.14, 3.6.3.51, 3.6.3.25, 3.6.3.38, 3.6.3.33, 3.6.3.43, 3.6.4.10, 3.6.4.13, 3.6.3.3, 3.6.3.10, 3.6.3.24, 3.6.3.44, 3.6.3.15, 3.6.3.5, 3.6.1.3, 3.6.1.15, 3.6.4.2, 3.6.4.3, 3.6.3.42, 3.6.3.11, 3.6.3.28, 3.6.3.30, 3.6.4.1, 3.6.4.11, 3.6.3.47, 3.6.4.6, 3.6.3.36, 3.6.3.21, 3.6.3.12, 3.6.3.18, 3.6.3.26, 3.6.3.27, 3.6.3.7, 3.6.4.9, 3.6.4.7, 3.6.3.46, 3.6.3.41, 3.6.3.49 | - | -